Candidate Homo sapiens genes, from OCR of the figure and alias matching: TLR2, CD36, IL1B, TRADD, FADD

Caption: Schematic representation of various cell fates upon Mycobacterium tuberculosis infection. The figure depicts the Mtb proteins that are demonstrated to translocate to mitochondria and their role in induction or inhibition of cell death modalities. The proteins, lipids, and carbohydrates that are either secreted or on the surface of Mtb are recognized by host pattern recognition receptors (majorly TLR2). The several proteins secreted by Mtb target various host organelles, of which mitochondria is a crucial target. Specific Mtb proteins, as discussed in the text, are reported to translocate to the mitochondrial membrane, wherein they cause a change in MMP, leading to Cytochrome C release and, subsequently, apoptosis. The specific pathway differs for each Mtb protein with differences in the source of perturbation, such as the generation of ROS, changes in Ca2+ dynamics, and mitochondrial fission. Some proteins are not reported to translocate to mitochondria, but their activities ripple their effect on mitochondria, such as TNT, which causes NAD+ depletion leading to increased ROS generation in mitochondria. The receptors, including TLR, TNF, IL-1R, NOD, signal through various combinations of adaptor proteins that result in specific signaling pathways and diverse outcomes such as apoptosis, necrosis, necroptosis, and autophagy as described in the text. The figure depicts the Mtb proteins that are demonstrated to translocate to mitochondria and their role in the induction or inhibition of cell death modalities. One of the several Mtb proteins that inhibit apoptosis by interacting with mitochondrial mortalin is Cpn60.2. (H). LpqH (A) and PE_PGRS33 (D) interact with TLR2 (C) and induces apoptosis through TNF-α. In the intracellular milieu, Mtb factors upon translocation to mitochondria and causes a change in MMP and leads to apoptosis (E). Mtb lipids such as Man-LAM can bind to TLR2/CD36 and signal PPAR- γ resulting in proinflammatory cytokines (B). HBHA is another secreted Mtb protein that causes apoptosis by changing MMP (G). LprG causes changes in Ca2+ dynamics and mitochondrial fission that leads to MMPT and, thus, apoptosis (F). One of the secreted proteins, TNT, hydrolyzes NAD resulting in the accumulation of ROS, and finally, necroptosis (I). The major secreted virulent protein, ESAT-6, causes ER stress that is transferred to mitochondria and finally culminating in apoptosis (J). It may be noted that the early phase of infection is dominated by either apoptosis that leads to bacterial clearance or anti-apoptosis that promotes bacterial survival and growth (M1). Once Mtb survives the host pro-inflammatory responses, it takes over by modulating the host metabolism by anti-inflammatory cytokines and alterations in lipid metabolism that inhibit apoptosis and autophagy coinciding with the M2 phase. As cell death is one of the major outcomes of perturbation in mitochondrial activities with or without getting targeted by mycobacterial factors, for a comprehensive list of cell death modulators from Mtb, please refer (Mohareer et al., ). The mycobacterial proteins are marked in purple boxes. The figure has been made using the Biorender app.
Paper: Mycobacterial Control of Host Mitochondria: Bioenergetic and Metabolic Changes Shaping Cell Fate and Infection Outcome. Krishnaveni Mohareer, et al. Front Cell Infect Microbiol. 2020;10:457. PMC7554303, F2
Pathway figure: Various cell fates upon Mycobacterium tuberculosis infection
